Curated chemical-gene interactions, Comparative Toxicogenomics Database
Organism: Homo sapiens

The compound analog results in decreased activity of protein:
- MGAM (PMID 20801033)

Compound: ponkoranol (MeSH C550268)
